Regulon: RosR regulon
Organism: Corynebacterium efficiens YS-314
Source: RegPrecise 3
Regulator type: Transcription factor
Regulation mode: repressor
Size: 9 genes in 8 operons
Method: comparative genomics reconstruction; positions are relative to the first gene's start codon
Biological process: Peroxide stress response
Effector: Hydrogen peroxide; Manganese ion, (Mn2+); Iron ion, (Fe2+)
Regulator family: MarR
Regulator locus tag: CE1273
Regulog: RosR - Corynebacteriaceae

Regulated operons:
- sodA. Site: TCGTTGCTTTATCAACAA at -98 (score 5.1). Genes: sodA (CE2765): Superoxide dismutase (EC 1.15.1.1).
- msrA. Site: TTGTTGATAAAGCAACGA at -127 (score 5.3). Genes: msrA (CE2764): Peptide methionine sulfoxide reductase MsrA (EC 1.8.4.11).
- rosR. Site: TTGATGATGCGTCAACAA at -170 (score 5.7). Genes: rosR (CE1273): Peroxide stress response transcriptional regulator RosR, MarR family.
- cg2329. Site: TTGTTGATATATCCACAA at -56 (score 6). Genes: cg2329 (CE2021): putative oxidoreductase.
- cg3084. Site: TTGTTGACATGACAACAA at -8 (score 5.9). Genes: cg3084 (CE2614): oxidoreductase.
- cg1322. Site: TTGTTGACGCATCATCAA at 9 (score 5.7). Genes: cg1322 (CE1272): Predicted polyisoprenoid-binding protein.
- ywcH-msuE. Site: TTGATGATATATCAACAA at -43 (score 6.1). Genes: ywcH (CE1758): Predicted monooxygenase; msuE (CE1759): FMN reductase (EC 1.5.1.29).
- yqjG. Site: TTGTTGACATATCACATA at 37 (score 5.6). Genes: yqjG (CE1359): Glutathione S-transferase domain protein.
